Escherichia coli serotype O:111/Salmonella enterica serotype O:35 O antigen biosynthesis (MetaCyc pathway; reactions matched in BKMS-react)

- UDP-N-acetylglucosamine-undecaprenyl-phosphate N-acetylglucosaminephosphotransferase (EC 2.7.8.33) [Escherichia coli K-12 wecA; Bacillus subtilis subsp. subtilis str. 168 tagO]: UDP-N-acetyl-alpha-D-glucosamine + ditrans,octacis-undecaprenyl phosphate = UMP + N-acetyl-alpha-D-glucosaminyl-diphospho-ditrans,octacis-undecaprenol
   note: natural substrates
   ids: KEGG R08856; MetaCyc GLCNACPTRANS-RXN; BRENDA BR49478
- UDP-Gal:alpha-D-GlcNAc-diphosphoundecaprenol alpha-1,3-galactosyltransferase (EC 2.4.1.343): UDP-alpha-D-galactose + N-acetyl-alpha-D-glucosaminyl-diphospho-ditrans,octacis-undecaprenol = UDP + alpha-D-Gal-(1->3)-alpha-D-GlcNAc-diphospho-ditrans,octacis-undecaprenol
   note: natural substrates
   ids: MetaCyc RXN-18119; BRENDA BR51966
-  (EC 2.4.1): UDP-alpha-D-glucose + alpha-D-Gal-(1rarr3)-alpha-D-GlcNAc-PP-Und = UDP + alpha-D-Glc-(1rarr4)-alpha-D-Gal-(1rarr3)-alpha-D-GlcNAc-diphospho-ditrans,octacis-undecaprenol + H+
   note: natural substrates
   ids: MetaCyc RXN-21879
-  (EC 2.4.1): GDP-beta-colitose + alpha-D-Glc-(1rarr4)-alpha-D-Gal-(1rarr3)-alpha-D-GlcNAc-diphospho-ditrans,octacis-undecaprenol = GDP + alpha-D-Col-(1rarr3)-alpha-D-Glc-(1rarr4)-alpha-D-Gal-(1rarr3)-alpha-D-GlcNAc-PP-Und + H+
   note: natural substrates
   ids: MetaCyc RXN-21880
-  (EC 2.4.1): GDP-beta-colitose + alpha-D-Col-(1rarr3)-alpha-D-Glc-(1rarr4)-alpha-D-Gal-(1rarr3)-alpha-D-GlcNAc-PP-Und = GDP + alpha-D-Col-(1rarr3)-[alpha-D-Col-(1rarr6)-]-alpha-D-Glc-(1rarr4)-alpha-D-Gal-(1rarr3)-alpha-D-GlcNAc-PP-Und + H+
   note: natural substrates
   ids: MetaCyc RXN-21881
- no enzyme assigned: alpha-D-Col-(1rarr3)-[alpha-D-Col-(1rarr6)-]-alpha-D-Glc-(1rarr4)-alpha-D-Gal-(1rarr3)-alpha-D-GlcNAc-PP-Und + H+ = alpha-D-Col-(1rarr3)-[alpha-D-Col-(1rarr6)-]-alpha-D-Glc-(1rarr4)-alpha-D-Gal-(1rarr3)-alpha-D-GlcNAc-PP-Und + H+
   note: natural substrates
   ids: MetaCyc RXN-22135
-  (EC 2.4.99): alpha-D-Col-(1rarr3)-[alpha-D-Col-(1rarr6)-]-alpha-D-Glc-(1rarr4)-alpha-D-Gal-(1rarr3)-alpha-D-GlcNAc-PP-Und = Escherichia coli serotype O:111/Salmonella enterica serotype O:35 O antigen + di-trans,octa-cis-undecaprenyl diphosphate + H+
   note: natural substrates, protein
   ids: MetaCyc RXN-22136
Gene names in square brackets are Swiss-Prot proteins with that EC number.